Organism: Saccharomyces cerevisiae S288C
Source: Gene Ontology annotations (SGD)

Targets (2):
- STP2 (S000001048), Stp2p: target of serine-type endopeptidase activity, direct assay, PMID 29661936
- STP1 (S000002871), Stp1p: target of serine-type endopeptidase activity, direct assay, PMID 29661936

Protein: SSY5
Regulator gene: S000003692, Ssy5p
